# Peficitinib (USAN/INN)
KEGG drug D10653

## Properties
Formula: C18H22N4O2
Exact mass: 326.1743
Mol weight: 326.39

## Efficacy
Antirheumatic, Immunosuppressant, Janus kinase (JAK) inhibitor

## Targets
JAK1
JAK2
JAK3

## Class
Anti-inflammatory
DG01985  Disease modifying anti-rheumatic drug (DMARD)
DG02020  JAK inhibitor

## Classification
Anatomical Therapeutic Chemical (ATC) classification > L ANTINEOPLASTIC AND IMMUNOMODULATING AGENTS > L04 IMMUNOSUPPRESSANTS > L04A IMMUNOSUPPRESSANTS > L04AF Janus-associated kinase (JAK) inhibitors > L04AF06 Peficitinib
Drug groups > Anti-inflammatory > DG01985  Disease modifying anti-rheumatic drug (DMARD) > DG02020  JAK inhibitor > DG01853  Peficitinib
Target-based classification of drugs > Protein kinases > Non-receptor tyrosine kinases > JAK family > JAK1
Target-based classification of drugs > Protein kinases > Non-receptor tyrosine kinases > JAK family > JAK2
Target-based classification of drugs > Protein kinases > Non-receptor tyrosine kinases > JAK family > JAK3

## Comment
Prevention of rejection in solid organ transplantation, Treatment of psoriasis, Treatment of rheumatoid arthritis
ATC code: L04AF06
Chemical structure group: DG01853
Product (DG01853): D10721<JP>

## Cross-references
CAS: 944118-01-8
PubChem: 254741614
PDB-CCD: 9T6[PDBj]
